Curated chemical-gene interactions, Comparative Toxicogenomics Database
Organism: organism not stated

The compound results in decreased activity of protein:
- ELAVL3 (PMID 19192392)
- NOS2 (PMID 11790403)
- RNASE1 (PMID 16884715)

The compound results in increased activity of promoter:
- TP53 (PMID 19406223)

Interactions in context:
- the compound inhibits the reaction [cobaltous chloride results in increased expression of DDIT3 protein] (PMID 23978538)
- the compound promotes the reaction [[[NFE2L2 protein binds to MAF protein] which binds to HMOX1 promoter] which results in increased expression of HMOX1 mRNA] (PMID 15832810, 15832810)
- the compound inhibits the reaction [IL1B protein affects the localization of NCF2 protein] (PMID 19375465)
- the compound inhibits the reaction [IL1B protein results in increased expression of MAPK1 protein modified form] (PMID 19375465)
- the compound inhibits the reaction [IL1B protein results in increased expression of PLA2G2A mRNA] (PMID 19375465)
- the compound inhibits the reaction [GW 4064 promotes the reaction [NR1H4 protein binds to NCOA2 protein]] (PMID 22178739)
- [Copper binds to the compound] which results in decreased activity of RNASE1 protein (PMID 16884715)
- the compound inhibits the reaction [XDH protein alternative form results in increased chemical synthesis of Uric Acid] (PMID 19231354)
- the compound inhibits the reaction [XDH protein alternative form results in increased reduction of bis(2,9-dimethyl-1,10-phenanthroline)copper(II)] (PMID 19231354)

Effects on cell and tissue processes:
- the compound results in increased apoptotic process (PMID 20518072)
- the compound inhibits the reaction [Hydrogen Peroxide results in increased cell death], in Hepatocytes (PMID 25955525)
- the compound inhibits the reaction [cobaltous chloride results in decreased cell population proliferation] (PMID 23978538)

Compound: epigallocatechin gallate (MeSH C045651)
